hydrogen production VIII

Organisms with evidence: Chlamydomonas reinhardtii, Tetradesmus obliquus
Source: PlantCyc 17.0

Identifier: PWY-6785
Pathway class: Hydrogen Production
Part of: superpathway of photosynthetic hydrogen production
Expected taxonomic range: Chlorophyta; Cyanobacteriota
References: PMID 19846550, 17885762, 10631256, 15667259, 18245276, 21376011

Summary:
Background Unicellular green algae can utilize molecular H2 in the dark to drive cellular metabolism, or to evolve H2 in the light with electrons derived from the photosynthetic oxidation of water. H2 is produced under anaerobic conditions, and the generation and release of molecular H2, when mitochondrial respiration is inhibited, permits electron flow through the electron transport chain and enables the generation of ATP. Under aerobic conditions, H2 is not evolved as molecular oxygen suppresses expression of the genes associated with H2 production and also directly inhibits the hydrogenase enzyme involved in the reaction. This inhibition can be alleviated by a prior anaerobic incubation of the algae in the dark. This induces expression of a [FeFe] hydrogenase, and a subsequent illumination can drive H2 evolution for a short period of time, as release of photosynthetic oxygen rapidly inhibits the process. Photosynthetic oxygen is produced by the activity of Photosystem II (PSII), which mediates the light driven reaction of splitting water molecules into H+ and oxygen. About This Pathway During eukaryotic photosynthesis, electron transport is driven by photons captured by the antenna proteins LHCII/LHCI bound to PSII and PSI respectively. Linear photosynthetic electron transport originating from water oxidation, proceeds via PSII, cytochrome b6-f and PSI to the chloroplast ferredoxin. Ferredoxin can pass electrons to several further acceptors. Under aerobic conditions, most of the electrons are used to reduce NADP+ to NADPH by ferredoxin-NADP+ reductase (FNR). The NADPH is then consumed by reductive CO2 assimilation in the Calvin-Benson-Bassham cycle. Under anaerobic conditions, the reduced ferredoxin binds to the induced [FeFe] hydrogenase and donates electrons to its catalytic site, known as the "hydrogen cluster" (HC). The HC utilizes protons as a sink for the high potential-energy electrons leading to the generation of molecular H2. H2 production occurs naturally under stress conditions that inhibit photosynthesis and generate anoxia. Under these conditions, PSI is fully active and required for electron transfer to ferredoxin. However, PSII activity is partially inhibited by a block in turnover of the D1 protein. This causes a reduction in photosynthetic oxygen evolution. PSII still retains a low level of water oxidation activity, and this can feed some electrons into the electron transport chain. The level of oxygen evolved by PSII drops below respiratory consumption, and the cells switch to anaerobic metabolism and express the hydrogenase. The majority of the electrons required for H2 evolution during anoxia come from redox equivalents of fermentative metabolism. These are supplied into the photosynthetic electron transport chain via the plastoquinone pool by an NAD(P)H-plastoquinone-oxidoreductase through non-photochemical PQ reduction. However, prior aerobic PSII activity is crucial for build up of the starch and protein required for fermentative metabolism. During prolonged fermentative metabolism in Chlamydomonas reinhardtii, formate and ethanol are generated. The formate and ethanol generating pathways create alternate ways for producing reduced ferredoxin, which feeds directly into H2 production at the level of the [FeFe] hydrogenase.

Reactions in order:
1. 2 reduced ferredoxin [iron-sulfur] cluster + 2 H+ <=> H2 + 2 oxidized ferredoxin [iron-sulfur] cluster (EC 1.12.7.2; HYDROG-RXN)
   enzyme: hydrogenase [Chlamydomonas reinhardtii], encoded by Cre09.g396600; evidence: PMID 12823545, 20726841, 16513746. Note: HYDA2 is an [FeFe] hydrogenase. In Chamydomonas, HYDA1 appears to be the dominant hydrogenase, but, mutant analyses reveal that HYDA2 contributes about 25% of the hydrogenase activity.
   enzyme: ferredoxin hydrogenase [Chlamydomonas reinhardtii], encoded by HYDA1; located in plastid stroma; evidence: PMID 16513746, 21900241, 20463892, 11096090, 17885762, 16660871, 12823545, 19846550. Note: Background Hydrogenases catalyze the reversible reduction of protons to molecular hydrogen. Physiological studies have shown that hydrogen evolution in green algae is coupled to the light reaction of photosynthesis but is inhibited under aerobic conditions. Most hydrogenases are metalloenzymes that contain iron-sulfur clusters. They have been subdivided into two main classes based on the composition of two metal atoms at their active center: [NiFe] hydrogenases and [FeFe] hydrogenases. The [FeFe] hydrogenases have high catalytic activity, but are sensitive to irreversible inactivation by oxygen. They possess only [FeS] clusters and a cofactor with six iron atoms. Unlike [NiFe] hydrogenases, [FeFe] hydrogenases are limited to certain bacteria and a few unicellular eukaryotes [PMID 20463892, 21606330, 20696493]. About This Enzyme The unicellular green algae Chlamydomonas reinhardtii possess a FeFe hydrogenase which is coupled to the photosynthetic electron transport chain. This Fe-hydrogenase located in the chloroplast, is extremely oxygen sensitive, and both enzyme activity and transcription are inhibited by molecular oxygen. Therefore, very little H2 is evolved in Chlamydomonas reinhardtii under normal growth conditions. Its expression is induced in the dark under anaerobic conditions and reduced ferredoxin serves as the electron donor for H2 evolution. It was recently found that Chlamydomonas reinhardtii express a second [FeFe] hydrogenase gene Cre09.g396600. HydA2 is also expressed under anaerobic conditions. The physiological relevance of this second hydrogenase in Chlamydomonas reinhardtii is not yet known. The ferredoxin PETF appears to be required for efficient electron transfer between photosystem I and HydA1.
   enzyme: hydrogenase [Chlamydomonas reinhardtii], encoded by HYDA1; activated by Fe-hydrogenase assembly protein; located in plastid stroma; evidence: PMID 16513746, 21900241, 20463892, 11096090, 17885762, 16660871, 12823545, 19846550. Note: Background Hydrogenases catalyze the reversible reduction of protons to molecular hydrogen. Physiological studies have shown that hydrogen evolution in green algae is coupled to the light reaction of photosynthesis but is inhibited under aerobic conditions. Most hydrogenases are metalloenzymes that contain iron-sulfur clusters. They have been subdivided into two main classes based on the composition of two metal atoms at their active center: [NiFe] hydrogenases and [FeFe] hydrogenases. The [FeFe] hydrogenases have high catalytic activity, but are sensitive to irreversible inactivation by oxygen. They possess only [FeS] clusters and a cofactor with six iron atoms. Unlike [NiFe] hydrogenases, [FeFe] hydrogenases are limited to certain bacteria and a few unicellular eukaryotes [PMID 20463892, 21606330, 20696493]. About This Enzyme The unicellular green algae Chlamydomonas reinhardtii possess a FeFe hydrogenase which is coupled to the photosynthetic electron transport chain. This Fe-hydrogenase located in the chloroplast, is extremely oxygen sensitive, and both enzyme activity and transcription are inhibited by molecular oxygen. Therefore, very little H2 is evolved in Chlamydomonas reinhardtii under normal growth conditions. Its expression is induced in the dark under anaerobic conditions and reduced ferredoxin serves as the electron donor for H2 evolution. It was recently found that Chlamydomonas reinhardtii express a second [FeFe] hydrogenase gene Cre09.g396600. HydA2 is also expressed under anaerobic conditions. The physiological relevance of this second hydrogenase in Chlamydomonas reinhardtii is not yet known. The ferredoxin PETF appears to be required for efficient electron transfer between photosystem I and HydA1.

Genes (2): Cre09.g396600, HYDA1
